5,6,7,8-Tetrahydro-2-naphthoic acid <=> Decahydro-2-naphthoic acid
KEGG reaction R06899

Equation
5,6,7,8-Tetrahydro-2-naphthoic acid <=> Decahydro-2-naphthoic acid

Compounds
* 5,6,7,8-Tetrahydro-2-naphthoic acid (C14111, C11H12O2)
* Decahydro-2-naphthoic acid (C14113, C11H18O2)

Substrate-product pairs
* 5,6,7,8-Tetrahydro-2-naphthoic acid / Decahydro-2-naphthoic acid (RC01701)

Pathways
* Naphthalene degradation (map00626)
* Microbial metabolism in diverse environments (map01120)

Comment
* unclear reaction
